Pathway showing formation of inflammosome
Familial Mediterranean fever: An unusual disease enlightening the inflammation biology. Kanjaksha Ghosh. Indian J Hum Genet. 2014 Jan-Mar;20(1):1-3. PMC4065472, F1

Possible Homo sapiens genes, matched automatically to the figure's text: IL18, IRF6, ATP8A2, ATP5PO, TLR4, P2RX1, P2RX2, P2RX3, P2RX4, P2RX5, P2RX6, P2RX7, P2RY1, P2RY2, P2RY4, P2RY6, P2RY8, P2RY10, P2RY11, P2RY12, P2RY13, P2RY14, LPAR4, LPAR6, NLRP3, STS, PYCARD, CASP1, CASP2, CASP4, CASP5, CASP6, CASP8, CASP9, CASP10, CASP12, CASP14, CASP3, CASP7, CXCR1, NFKB1
